Relations of Homo sapiens TULP4 in Comparative Toxicogenomics Database, through Pathway Commons
This database curates links between chemicals and genes. Its gene-to-gene pairs are inferred by rule, often only because both genes are linked to the same chemical, so the cited papers may not show a direct effect.

TULP4 has its expression controlled by INS [PMID 28628672].
TULP4 is affected by (-)-epigallocatechin 3-gallate [PMID 22079256]; 3-isobutyl-1-methyl-7H-xanthine [PMID 28628672]; Aflatoxin B2 alpha [PMID 30157460]; CGP 52608 [PMID 28238834]; Enterolactone [PMID 19167446]; FR900359 [PMID 37730182]; Vincristine [PMID 23649840]; aflatoxin B1 [PMID 30157460]; all-trans-retinoic acid [PMID 23724009, 33167477]; aristolochic acid A [PMID 33212167]; benzo[a]pyrene [PMID 20064835, 20106945, 21632981, 27901495, 30157460]; benzo[a]pyrene diol epoxide I [PMID 20018196]; bisphenol A [PMID 28628672, 31601247]; butanal [PMID 26079696]; camptothecin [PMID 33770205]; cisplatin [PMID 27392435]; coumestrol [PMID 19167446]; cyclosporin A [PMID 27989131]; dexamethasone [PMID 28628672]; dicrotophos [PMID 28302478]; geraniol [PMID 27683099]; indometacin [PMID 28628672]; leflunomide [PMID 28988120]; menadione [PMID 20044591]; mercury dichloride [PMID 27188386].
TULP4 is affected by panobinostat [PMID 33770205]; paracetamol [PMID 29067470]; potassium chromate [PMID 22079256]; urethane [PMID 28818685]; valproic acid [PMID 29154799]; vorinostat [PMID 27188386].
TULP4 is in a complex with RORA.